Orange oil (JP18/NF)
KEGG drug D05186

Properties
Component: Limonene, Myrcene, alpha-Pinene, Linalool, Decanal, Sabinene, Geranial, cis-Citral, Dodecylaldehyde

Efficacy
Pharmaceutic aid (flavor)

Classification
Risk category of Japanese OTC drugs > Third-class OTC drugs > Crude drugs > Orange oil
Drugs listed in the Japanese Pharmacopoeia > Crude drugs

Cross-references
CAS: 8008-57-9
PubChem: 17398251
